Organism: Escherichia coli K-12 MG1655
EC: 1.2.99.6
General function: Involved in flavin adenine dinucleotide binding
Specific function: Xanthine + NAD(+) + H(2)O = urate + NADH

Metabolites:
Hydrogen ion; Hypoxanthine; NAD; NADH; Uric acid; Water; Xanthine

Gene Ontology:
Function: adenyl nucleotide binding; binding; catalytic activity; FAD or FADH2 binding; nucleoside binding; oxidoreductase activity; purine nucleoside binding
Process: metabolic process; oxidation reduction

References:
PMID 9278503, PMID 16738553

Protein: Putative xanthine dehydrogenase yagS FAD-binding subunit (yagS, b0285, UniProt P77324)